Vitamin K (cpd11904) in ModelSEED biochemistry

formula C11H7O2R, charge 0, mass 172.0; SMILES *C1=C(C)C(=O)c2ccccc2C1=O

KEGG C01628

Consumed in:
- NADH + H+ + Vitamin K <=> NAD + Reduced Vitamin K (rxn06429, EC 1.6.5.2)
- PPi + Vitamin K <=> H+ + Phytyl diphosphate + RING (rxn06430)
- H2O + Oxidized dithiothreitol + Vitamin K <=> Dithiothreitol + Vitamin K1 oxide (rxn06431, EC 1.1.4.1)
- H2O + Oxidized dithiothreitol + Vitamin K <=> Dithiothreitol + Vitamin K epoxide (rxn39412)